Left side:
- 32-oxolanosterol [4,4-Dimethyl-14a-formyl-5alpha-cholesta-8,24-dien-3beta-ol]: CHEBI:166681; formula C30H48O2, charge 0; SMILES CC(C)=CCC[C@@H](C)[C@H]1CC[C@@]2(C=O)C3=C(CC[C@]12C)[C@@]1(C)CC[C@H](O)C(C)(C)[C@@H]1CC3
- reduced [NADPH--hemoprotein reductase]: GENERIC:11964; reactive part FMNH2 (CHEBI:57618)
- O2 [dioxygen]: CHEBI:15379; formula O2, charge 0; SMILES O=O
Right side:
- 4,4-dimethyl-5alpha-cholesta-8,14,24-trien-3beta-ol [4,4-dimethyl-5α-cholesta-8,14,24-trien-3β-ol]: CHEBI:17813; formula C29H46O, charge 0; SMILES CC(C)=CCC[C@@H](C)[C@H]1CC=C2C3=C(CC[C@@]21C)[C@@]1(C)CC[C@H](O)C(C)(C)[C@@H]1CC3
- formate: CHEBI:15740; formula CHO2, charge -1; SMILES O=C[O-]
- oxidized [NADPH--hemoprotein reductase]: GENERIC:11965; reactive part FMN (CHEBI:58210)
- H2O [water]: CHEBI:15377; formula H2O, charge 0; SMILES O
- 2 x H(+) [hydron]: CHEBI:15378; formula H, charge 1; SMILES [H+]
Reaction SMILES (left to right): [H][C@@]12CCC3=C(CC[C@@]4(C)[C@@]3(C=O)CC[C@]4([H])[C@H](C)CCC=C(C)C)[C@@]1(C)CC[C@H](O)C2(C)C.CC1=C(C)C=C2C(=C1)NC1=C(NC(=O)NC1=O)N2C[C@H](O)[C@H](O)[C@H](O)COP(=O)([O-])[O-].O=O>>[H][C@@]12CC/C3=C(/CC[C@@]4(C)C3=CC[C@]4([H])[C@H](C)CCC=C(C)C)[C@@]1(C)CC[C@H](O)C2(C)C.[H]C(=O)[O-].CC1=C(C)C=C2C(=C1)/N=C1/C(=O)[N-]C(=O)N=C1N2C[C@H](O)[C@H](O)[C@H](O)COP(=O)([O-])[O-].[H]O[H].[H+].[H+]
Status: approved, chemically balanced.

Enzymes curated in Swiss-Prot (30 proteins, 26 organisms):
- Aspergillus flavus (strain ATCC 200026 / FGSC A1120 / IAM 13836 / NRRL 3357 / JCM 12722 / SRRC 167): cyp51A, Sterol 14-alpha demethylase (B8N2C8; physiological direction left-to-right; by similarity); cyp51B, Sterol 14-alpha demethylase (B8NFL5; physiological direction left-to-right; by similarity); cyp51c, Sterol 14-alpha demethylase (B8NUK6; physiological direction left-to-right; by similarity)
- Aspergillus fumigatus (strain ATCC MYA-4609 / CBS 101355 / FGSC A1100 / Af293) (Neosartorya fumigata): cyp51B, Sterol 14-alpha demethylase cyp51B (E9QY26; physiological direction left-to-right; curator inference; PMID:26269599); cyp51A, Sterol 14-alpha demethylase cyp51A (Q4WNT5; physiological direction left-to-right; by similarity)
- Aspergillus nomiae NRRL (strain ATCC 15546 / NRRL 13137 / CBS 260.88 / M93): rstn2, Sterol 14-alpha demethylase rstn2 (A0A0L1JEW4; physiological direction left-to-right; by similarity)
- Aspergillus sclerotiorum: resB, Sterol 14-alpha demethylase resB (P0DXU9; physiological direction left-to-right; by similarity)
- Bos taurus (Bovine): CYP51A1, Lanosterol 14-alpha demethylase (Q4PJW3; physiological direction left-to-right; by similarity)
- Candida albicans (strain SC5314 / ATCC MYA-2876) (Yeast): ERG11, Lanosterol 14-alpha demethylase (P10613; physiological direction left-to-right; by similarity)
- Candida glabrata (strain ATCC 2001 / BCRC 20586 / JCM 3761 / NBRC 0622 / NRRL Y-65 / CBS 138) (Yeast) (Nakaseomyces glabratus): ERG11, Lanosterol 14-alpha demethylase (P50859; physiological direction left-to-right; by similarity)
- Candida tropicalis (Yeast): ERG11, Lanosterol 14-alpha demethylase (P14263; physiological direction left-to-right; by similarity)
- Cunninghamella elegans: CYP51, Lanosterol 14-alpha demethylase (Q9UVC3; physiological direction left-to-right; by similarity)
- Danio rerio (Zebrafish) (Brachydanio rerio): cyp51, Lanosterol 14-alpha demethylase (Q1JPY5; physiological direction left-to-right; curator inference; PMID:24361620)
- Dictyostelium discoideum (Social amoeba): cyp51, Probable lanosterol 14-alpha demethylase (Q1ZXH9; physiological direction left-to-right; by similarity)
- Eremothecium gossypii (strain ATCC 10895 / CBS 109.51 / FGSC 9923 / NRRL Y-1056) (Yeast) (Ashbya gossypii): ERG11, Lanosterol 14-alpha demethylase (Q759W0; physiological direction left-to-right; by similarity)
- Erysiphe necator (Grape powdery mildew) (Uncinula necator): CYP51, Eburicol 14-alpha-demethylase (O14442; physiological direction left-to-right; by similarity)
- Gibberella zeae (strain ATCC MYA-4620 / CBS 123657 / FGSC 9075 / NRRL 31084 / PH-1) (Wheat head blight fungus) (Fusarium graminearum): CYP51B, Sterol 14-alpha demethylase CYP51A (I1RBR4; physiological direction left-to-right; by similarity); CYP51A, Sterol 14-alpha demethylase CYP51A (I1RJR2; physiological direction left-to-right; by similarity)
- Homo sapiens (Human): CYP51A1, Lanosterol 14-alpha demethylase (Q16850; physiological direction left-to-right; by similarity)
- Macaca fascicularis (Crab-eating macaque) (Cynomolgus monkey): CYP51A1, Lanosterol 14-alpha demethylase (Q4R8S6; physiological direction left-to-right; by similarity)
- Mus musculus (Mouse): Cyp51a1, Lanosterol 14-alpha demethylase (Q8K0C4; physiological direction left-to-right; by similarity)
- Mycosarcoma maydis (Corn smut fungus) (Ustilago maydis): ERG11, Lanosterol 14-alpha demethylase (P49602; physiological direction left-to-right; by similarity)
- Penicillium italicum (Blue mold): CYP51, Eburicol 14-alpha-demethylase (Q12664; physiological direction left-to-right; by similarity)
- Pichia kudriavzevii (Yeast) (Issatchenkia orientalis): CYP51, Lanosterol 14-alpha demethylase (Q02315; physiological direction left-to-right; by similarity)
- Pongo abelii (Sumatran orangutan) (Pongo pygmaeus abelii): CYP51A1, Lanosterol 14-alpha demethylase (Q5RE72; physiological direction left-to-right; by similarity)
- Pyrenophora dematioidea (Helminthosporium dematioideum): ORF1, Sterol 14-alpha demethylase (P0DXV0; physiological direction left-to-right; by similarity)
- Rattus norvegicus (Rat): Cyp51a1, Lanosterol 14-alpha demethylase (Q64654; physiological direction left-to-right; curator inference; PMID:3782148)
- Saccharomyces cerevisiae (strain ATCC 204508 / S288c) (Baker's yeast): ERG11, Lanosterol 14-alpha demethylase CYP51 (P10614; physiological direction left-to-right; curator inference; PMID:3543000)
- Schizosaccharomyces pombe (strain 972 / ATCC 24843) (Fission yeast): erg11, Lanosterol 14-alpha demethylase erg11 (Q09736; physiological direction left-to-right; by similarity)
- Sus scrofa (Pig): CYP51A1, Lanosterol 14-alpha demethylase (O46420; physiological direction left-to-right; by similarity)

Literature: PMID:23583456, PMID:3782148, PMID:2509459

These participants make up RHEA:75111: 32-oxolanosterol + reduced [NADPH--hemoprotein reductase] + O2 = 4,4-dimethyl-5alpha-cholesta-8,14,24-trien-3beta-ol + formate + oxidized [NADPH--hemoprotein reductase] + H2O + 2 H(+)
Cross-references: MetaCyc RXN66-305
Comment: RHEA:75111 part of RHEA:25286
Specific form of: a 14alpha-formyl steroid + reduced [NADPH--hemoprotein reductase] + O2 = a Delta(14) steroid + formate + oxidized [NADPH--hemoprotein reductase] + H2O + 2 H(+) (RHEA:68068)
